Reaction: ATP:LysW-L-glutamate 5-phosphotransferase
KEGG reaction R10930

Equation:
LysW-L-glutamate + ATP <=> LysW-L-glutamyl 5-phosphate + ADP

Compounds:
- ATP (C00002, C10H16N5O13P3)
- ADP (C00008, C10H15N5O10P2)
- LysW-L-glutamate (C20948, C10H15N2O7R)
- LysW-L-glutamyl 5-phosphate (C20949, C10H16N2O10PR)

Substrate-product pairs:
- ATP / ADP (RC00002)
- LysW-L-glutamate / LysW-L-glutamyl 5-phosphate (RC00043)

Pathways:
- Arginine biosynthesis (map00220)
- Metabolic pathways (map01100)
- 2-Oxocarboxylic acid metabolism (map01210)
- Biosynthesis of amino acids (map01230)

Modules:
- Ornithine biosynthesis, mediated by LysW, glutamate => ornithine (M00763)

Enzymes:
- [amino-group carrier protein]-L-glutamate 6-kinase (EC 2.7.2.19)
- (EC 2.7.2.-)

Orthologs:
- [amino group carrier protein]-L-2-aminoadipate/L-glutamate 6-kinase (lysZ, argB, K05828)

Cross-references:
- RHEA: 52635
